protein-L-glutamate-O4-methyl-ester (cpd28534) in ModelSEED biochemistry

formula C6H10NO3R2, charge 1; SMILES *[NH2+][C@@H](CCC(=O)OC)C(*)=O

Synonyms: L-glutamate O(5)-methyl ester residue; L-glutamic acid O(5)-methyl ester residue; MCP-L-glutamate-O5-methyl-ester; a [protein]-L-glutamate-O5-methyl-ester; gamma-methyl glutamate residue; protein-L-glutamate methyl-ester

MetaCyc protein-L-glutamate-O4-methyl-ester; ChEBI 82795

Formed in:
- S-Adenosyl-L-methionine + Protein-Glutamates <=> S-Adenosyl-homocysteine + protein-L-glutamate-O4-methyl-ester (rxn19292, EC 2.1.1.80)
- S-Adenosyl-L-methionine + Protein-alpha-L-Glutamates <=> S-Adenosyl-homocysteine + protein-L-glutamate-O4-methyl-ester (rxn45324, EC 2.1.1.80)
Consumed in:
- H2O + protein-L-glutamate-O4-methyl-ester <=> H+ + Methanol + Protein-Glutamates (rxn20185, EC 3.1.1.61)
- H2O + protein-L-glutamate-O4-methyl-ester <=> H+ + Methanol + Protein-alpha-L-Glutamates (rxn40889, EC 3.1.1.61)